Curated chemical-gene interactions, Comparative Toxicogenomics Database
Organism: Homo sapiens

The compound affects the activity of protein:
- AKR1D1 (PMID 39988211)

Compound: larotrectinib (MeSH C000609083)
